Source: MetaCyc pathway diagram

Processes:
1. NAD+ + ethanol <=> NADH + H+ + acetaldehyde
   catalysed by: alcohol dehydrogenase; AdhE; Adh; FadH (needs or is activated by Zn2+) (inhibited by EDTA); alcohol dehydrogenase (inhibited by pyrazole); UDPGDH; 133318 [chloroplast]; FurX; alcohol dehydrogenase 2 (inhibited by a sulfoxide, N-isopropylformamide, 4-methylpyrazole); alcohol dehydrogenase II; alcohol dehydrogenase III; AdhP (inhibited by pyrazole, 4-methylpyrazole); alcohol dehydrogenase V; alcohol dehydrogenase I; EutG

This is the pathway acetaldehyde biosynthesis I

Identifier: PWY-6333
